MNXR151581: 11-deoxycorticosterone,reduced ferredoxin:oxygen oxidoreductase (11-hydroxylating)

Reaction: a reduced ferredoxin [iron-sulfur] cluster + 21-hydroxyprogesterone + O2 = an oxidized ferredoxin [iron-sulfur] cluster + corticosterone + H2O
Not balanced or not checked.
Compounds:
- a reduced ferredoxin [iron-sulfur] cluster (MNXM169; metacycM:Reduced-ferredoxins), Fe2S2*8, charge 1, SMILES [*][*][Fe+2]1([*][*])[S-2][Fe+3]([*][*])([*][*])[S-2]1
- 21-hydroxyprogesterone (MNXM730534; chebi:16973), C21H30O3, charge 0, SMILES C[C@]12CC[C@H]3[C@@H](CCC4=CC(=O)CC[C@@]43C)[C@@H]1CC[C@@H]2C(=O)CO
- O2 (MNXM735438; chebi:15379), O2, charge 0, SMILES O=O
- an oxidized ferredoxin [iron-sulfur] cluster (MNXM178; metacycM:Oxidized-ferredoxins), Fe2S2*8, charge 2, SMILES [*][*][Fe+3]1([*][*])[S-2][Fe+3]([*][*])([*][*])[S-2]1
- corticosterone (MNXM730568; chebi:16827), C21H30O4, charge 0, SMILES C[C@]12C[C@H](O)[C@H]3[C@@H](CCC4=CC(=O)CC[C@@]43C)[C@@H]1CC[C@@H]2C(=O)CO
- H2O (WATER; mnx:WATER), H2O, charge 0, SMILES [H]O[H]
EC numbers: 1.14.15.4 (steroid 11beta-monooxygenase)

The same reaction in each source database:
- SABIO-RK 3602: O2 + Reduced ferredoxin + 11-Deoxycorticosterone = H2O + Oxidized ferredoxin + Corticosterone
- ModelSEED rxn06507 (11-deoxycorticosterone,reduced ferredoxin:oxygen oxidoreductase (11-hydroxylating); 11-Deoxycorticosterone,reduced ferredoxin:oxygen oxidoreductase; R03851): O2 + 2 H+ + DOC + Reducedferredoxin = H2O + Corticosterone + Oxidizedferredoxin
